# focal adhesion
Organism: Homo sapiens
Source: Zhong2015, functional category of intercellular communication
Parent category: matrix adhesion

Members (19):
1. DSC1, DSC2, DSC3, DSG1, DSG2, DSG3, DSG4, FERMT2, LIMS2, LPP, LPXN, NEDD9, PEAK1, PKP1, PKP2, PKP3, PKP4, TSC1, ZYX